# menaquinone-9 oxidoreductase (beta-dihydromenaquinone-9-forming)
KEGG reaction R11654

Equation:
Menaquinone-9 + Reduced acceptor <=> beta-Dihydromenaquinone-9 + Acceptor

Compounds:
Acceptor (C00028)
Reduced acceptor (C00030)
Menaquinone-9 (C21526, C56H80O2)
beta-Dihydromenaquinone-9 (C21527, C56H82O2)

Substrate-product pairs:
Menaquinone-9 / beta-Dihydromenaquinone-9 (RC00212)

Enzymes:
menaquinone-9 beta-reductase (EC 1.3.99.38)

Cross-references:
RHEA: 51927
